OTUD5 (OTU domain containing 5)
Signalling relations curated in SPIKE. Organism: Homo sapiens.

Downstream: OTUD5 inhibits (-) TRAF3 by deubiqitination [Kayagaki 2007, PMID 17991829]
Interacts with: TRAF3 [PMID 17991829]; ARPC3 (Y2H) [PMID 16169070]